Pathway figure: Pathways through which survivin can favor tumor cell development
Paper: Survivin as a Preferential Target for Cancer Therapy. Mahsa Mobahat, et al. Int J Mol Sci. 2014 Feb;15(2):2494-2516. PMC3958864, Figure 2
Candidate Homo sapiens genes, from OCR of the figure and alias matching: CHEK2, CASP4, CASP14, CASP5, CASP10, CASP12, INCENP, TP53, CASP1, CASP8, CASP2, CASP6, CASP9, CASP7, XIAP, CASP3, BIRC5

Caption: Pathways through which survivin can favor tumor cell development. Survivin is a component of the chromosome passenger complex (CPC) and a key regulator of chromosome segregation and cytokinesis. The association of survivin with two other components of the CPC complex, INCENP (inner centromere protein antigen) and borealin, regulate the localization of the aurora kinase B enzymatic component, to kinetochores. Aurora kinase B undergoes auto-phosphorylation upon recruitment to the CPC complex, promoting correct chromosome alignment, segregation and cytokinesis during mitosis. In addition, DNA damage-induced activation of checkpoint kinase 2 (Chk2) results in rapid release of survivin from mitochondria, inhibiting cell death and promoting tumor cell survival. DNA damage also stabilizes wild-type p53, repressing the transcription of survivin and helping to balance this pathway.
